EC 4.2.3.37: epi-isozizaene synthase (BRENDA)
Reaction: (2E,6E)-farnesyl diphosphate = (+)-epi-isozizaene + diphosphate
Class: Lyases > Carbon-oxygen lyases > Acting on phosphates
Synonyms: epi-isozizaene synthase, SAV_3032, SCO5222 protein, TPS2
KEGG pathways: Biosynthesis of secondary metabolites; Sesquiterpenoid and triterpenoid biosynthesis
MetaCyc pathways: albaflavenone biosynthesis

Lin, X.; Hopson, R.; Cane, D.E. Genome mining in Streptomyces coelicolor: molecular cloning and characterization of a new sesquiterpene synthase (2006), J. Am. Chem. Soc., 128, 6022-6023.
Organisms: Streptomyces coelicolor, Streptomyces coelicolor A3(2)
Protein: cyc1 (Q9K499) [Streptomyces coelicolor, Streptomyces coelicolor A3(2)]
Reaction and mechanism: (2E,6E)-farnesyl diphosphate = (+)-epi-isozizaene + diphosphate (ionization and isomerization of farnesyl diphosphate will give (3R)-nerolidyl diphosphate. Rotation about the newly generated C-2/C-3 bond generates the corresponding cisoid nerolidyl diphosphate conformer which can undergo ionization and cyclization to form a bisabolyl cation. Following 1,2-hydride shift and spirocyclization, the resultant acorenyl cation can undergo further cyclization, ring contraction, methyl migration, and deprotonation to yield (+)-epi-isozizaene) [Streptomyces coelicolor]
Substrates and products: (2E,6E)-farnesyl diphosphate -> (+)-epi-isozizaene + diphosphate [Streptomyces coelicolor, Streptomyces coelicolor A3(2)]
KM: 0.000147 mM for (2E,6E)-farnesyl diphosphate (pH 6.5, 30°C) [Streptomyces coelicolor]
kcat: 0.049 s-1 for (2E,6E)-farnesyl diphosphate (pH 6.5, 30°C) [Streptomyces coelicolor]
pH optimum: 6.5 (assay at) [Streptomyces coelicolor]

Aaron, J.A.; Lin, X.; Cane, D.E.; Christianson, D.W. Structure of epi-isozizaene synthase from Streptomyces coelicolor A3(2), a platform for new terpenoid cyclization templates (2010), Biochemistry, 49, 1787-1797.
Organisms: Streptomyces coelicolor, Streptomyces coelicolor A3(2)
Protein: cyc1 (Q9K499) [Streptomyces coelicolor, Streptomyces coelicolor A3(2)]
Substrates and products: (2E,6E)-farnesyl diphosphate -> (+)-epi-isozizaene + diphosphate (product: major product (79%)) [Streptomyces coelicolor, Streptomyces coelicolor A3(2)]
Metals and ions: Mg2+ [Streptomyces coelicolor]
KM: 0.00071 mM for (2E,6E)-farnesyl diphosphate (wild-type protein) [Streptomyces coelicolor]; 0.00077 mM for (2E,6E)-farnesyl diphosphate (F96A mutant protein) [Streptomyces coelicolor]; 0.0012 mM for (2E,6E)-farnesyl diphosphate (F198A mutant protein) [Streptomyces coelicolor]; 0.00145 mM for (2E,6E)-farnesyl diphosphate (F203F mutant protein) [Streptomyces coelicolor]
kcat: 0.00024 s-1 for (2E,6E)-farnesyl diphosphate (F96A mutant protein) [Streptomyces coelicolor]; 0.0003 s-1 for (2E,6E)-farnesyl diphosphate (F198A mutant protein) [Streptomyces coelicolor]; 0.00034 s-1 for (2E,6E)-farnesyl diphosphate (F203F mutant protein) [Streptomyces coelicolor]; 0.045 s-1 for (2E,6E)-farnesyl diphosphate (wild-type protein) [Streptomyces coelicolor]
kcat/KM: 0.23 mM-1 s-1 for (2E,6E)-farnesyl diphosphate (F203F mutant protein) [Streptomyces coelicolor]; 0.25 mM-1 s-1 for (2E,6E)-farnesyl diphosphate (F198A mutant protein) [Streptomyces coelicolor]; 0.31 mM-1 s-1 for (2E,6E)-farnesyl diphosphate (F96A mutant protein) [Streptomyces coelicolor]; 63 mM-1 s-1 for (2E,6E)-farnesyl diphosphate (wild-type protein) [Streptomyces coelicolor]
Variants: D99N (coordinates to Mg2+) [Streptomyces coelicolor]; F198A (major products: Z-gamma-bisabolene (24%), sesqusabine (20%)) [Streptomyces coelicolor]; F96A (major product: beta-farnesene (70%)) [Streptomyces coelicolor]; W203F (major product: Z-gamma-bisabolene (47%)) [Streptomyces coelicolor]
Crystal structure: sitting drop vapor diffusion method [Streptomyces coelicolor]
Cloning: His-tagged version expressed in Escherichia coli BL21(DE3) [Streptomyces coelicolor]
Purification: immobilized metal ion affinity chromatography (Co2+) [Streptomyces coelicolor]
Names used: epi-isozizaene synthase [Streptomyces coelicolor]

Lin, X.; Cane, D.E. Biosynthesis of the sesquiterpene antibiotic albaflavenone in Streptomyces coelicolor. Mechanism and stereochemistry of the enzymatic formation of epi-isozizaene (2009), J. Am. Chem. Soc., 131, 6332-6333.
Organisms: Streptomyces coelicolor, Streptomyces coelicolor A3(2)
Protein: cyc1 (Q9K499) [Streptomyces coelicolor, Streptomyces coelicolor A3(2)]
Substrates and products: (2E,6E)-farnesyl diphosphate -> (+)-epi-isozizaene + diphosphate (product: major product) [Streptomyces coelicolor, Streptomyces coelicolor A3(2)]; (3R)-(Z)-nerolidyl diphosphate -> (+)-epi-isozizaene + diphosphate (>93:7 preference for (3R)-nerolidyl diphosphate over (3S)-nerolidyl diphosphate) [Streptomyces coelicolor, Streptomyces coelicolor A3(2)]
Metals and ions: Mg2+ [Streptomyces coelicolor]
Variants: D100N (below 5% of wild-type activity) [Streptomyces coelicolor]; D99E (below 5% of wild-type activity) [Streptomyces coelicolor]; D99N (completely inactive) [Streptomyces coelicolor]; E248D (below 5% of wild-type activity) [Streptomyces coelicolor]; N240D (below 5% of wild-type activity) [Streptomyces coelicolor]; S244A (below 5% of wild-type activity) [Streptomyces coelicolor]
Names used: epi-isozizaene synthase [Streptomyces coelicolor]; SCO5222 protein [Streptomyces coelicolor]

Takamatsu, S.; Lin, X.; Nara, A.; Komatsu, M.; Cane, D.E.; Ikeda, H. Characterization of a silent sesquiterpenoid biosynthetic pathway in Streptomyces avermitilis controlling epi-isozizaene albaflavenone biosynthesis and isolation of a new oxidized epi-isozizaene metabolite (2011), Microb. Biotechnol., 4, 184-191.
Organisms: Streptomyces avermitilis
Protein: ezs (Q82IV1)
Substrates and products: (2E,6E)-farnesyl diphosphate -> (+)-epi-isozizaene + diphosphate
Metals and ions: Mg2+ (required); Mn2+ (32% of the activity with Mg2+); Zn2+ (5% of the activity with Mg2+)
KM: 0.000125 mM for (2E,6E)-farnesyl diphosphate (pH 7.0, 30°C)
kcat: 0.00026 s-1 for (2E,6E)-farnesyl diphosphate (pH 7.0, 30°C)
Function: physiological function (Streptomyces avermitilis does not produce epi-isozizaene or any of its oxidized derivatives, albaflavenols and albaflavenone, in any culture conditions examined. Recombinant SAV_3032 protein expressed in Escherichia coli catalyses the Mg2+-dependent cyclization of farnesyl diphosphate to epi-isozizaene)
pH optimum: 7
Temperature optimum: 30 °C (assay at)
Cloning: expression in Escherichia coli
Names used: SAV_3032; TPS2

Blank, P.N.; Barrow, G.H.; Chou, W.K.W.; Duan, L.; Cane, D.E.; Christianson, D.W. Substitution of aromatic residues with polar residues in the active site pocket of epi-isozizaene synthase leads to the generation of new cyclic sesquiterpenes (2017), Biochemistry, 56, 5798-5811 .
Organisms: Streptomyces coelicolor, Streptomyces coelicolor A3(2)
Protein: SCO5223 (Q9K498) [Streptomyces coelicolor, Streptomyces coelicolor A3(2)]
Natural substrates and products: (2E,6E)-farnesyl diphosphate -> (+)-epi-isozizaene + diphosphate [Streptomyces coelicolor, Streptomyces coelicolor A3(2)]
Metals and ions: Mg2+ (required) [Streptomyces coelicolor]
Inhibitors (-): EDTA (complete inhibition) [Streptomyces coelicolor]
Specific activity: 4 µmol/min/mg (recombinant mutants F96S and F96N, pH 7.5, 30°C) [Streptomyces coelicolor]; 4.2 µmol/min/mg (recombinant mutant W230H, pH 7.5, 30°C) [Streptomyces coelicolor]; 5 µmol/min/mg (recombinant mutants F95N and Y69A, pH 7.5, 30°C) [Streptomyces coelicolor]; 5.5 µmol/min/mg (recombinant mutant F95C, pH 7.5, 30°C) [Streptomyces coelicolor]; 5.8 µmol/min/mg (recombinant mutant F96H, pH 7.5, 30°C) [Streptomyces coelicolor]; 5.9 µmol/min/mg (recombinant mutant F96T, pH 7.5, 30°C) [Streptomyces coelicolor]; 5.92 µmol/min/mg (recombinant mutant F95Q, pH 7.5, 30°C) [Streptomyces coelicolor]; 6 µmol/min/mg (recombinant mutant W230Y, pH 7.5, 30°C) [Streptomyces coelicolor]; 7 µmol/min/mg (recombinant mutant F96M, pH 7.5, 30°C) [Streptomyces coelicolor]; 7.6 µmol/min/mg (recombinant mutant Y69F, pH 7.5, 30°C) [Streptomyces coelicolor]; 8 µmol/min/mg (recombinant mutants F96Q and F95Y, pH 7.5, 30°C) [Streptomyces coelicolor]; 18 µmol/min/mg (recombinant wild-type enzyme, pH 7.5, 30°C) [Streptomyces coelicolor]
Function: malfunction (substitution of hydrophobic residues with other hydrophobic residues remolds the template and expands product chemodiversity. The substitution of hydrophobic residues, specifically, Y69, F95, F96, and W203, with polar side chains also yields functional enzyme catalysts that expand product chemodiversity. The substitution of polar residues for F96 yields high-fidelity sesquisabinene synthases. Residues defining the three-dimensional contour of the hydrophobic pocket can be substituted without triggering significant structural changes elsewhere in the active site) [Streptomyces coelicolor]; physiological function (the sesquiterpene cyclase epi-isozizaene synthase (EIZS) catalyzes the cyclization of farnesyl diphosphate to form the tricyclic hydrocarbon precursor of the antibiotic albaflavenone. The hydrophobic active site pocket of EIZS serves as a template as it binds and chaperones the flexible substrate and carbocation intermediates through the conformations required for a multistep reaction sequence) [Streptomyces coelicolor]
Variants: F95C (site-directed mutagenesis, the mutant shows reduced activity with farnesyl diphosphate compared to the wild-type) [Streptomyces coelicolor]; F95N (site-directed mutagenesis, the mutant shows reduced activity with farnesyl diphosphate compared to the wild-type) [Streptomyces coelicolor]; F95Q (site-directed mutagenesis, the mutant shows reduced activity with farnesyl diphosphate compared to the wild-type) [Streptomyces coelicolor]; F95Y (site-directed mutagenesis, the mutant shows reduced activity with farnesyl diphosphate compared to the wild-type) [Streptomyces coelicolor]; F96H (site-directed mutagenesis, the mutant shows reduced activity with farnesyl diphosphate compared to the wild-type) [Streptomyces coelicolor]; F96M (site-directed mutagenesis, the substitution converts the epi-isozizaene synthase into a high-fidelity sesquisabinene synthase, the mutant generates 91% sesquisabinene A) [Streptomyces coelicolor]; F96N (site-directed mutagenesis, the mutant shows reduced activity with farnesyl diphosphate compared to the wild-type) [Streptomyces coelicolor]; F96Q (site-directed mutagenesis, the substitution converts the epi-isozizaene synthase into a high-fidelity sesquisabinene synthase, the mutant generates 97% sesquisabinene A) [Streptomyces coelicolor]; F96S (site-directed mutagenesis, the substitution converts the epi-isozizaene synthase into a high-fidelity sesquisabinene synthase, the mutant generates 78% sesquisabinene A) [Streptomyces coelicolor]; F96T (site-directed mutagenesis, the mutant shows reduced activity with farnesyl diphosphate compared to the wild-type) [Streptomyces coelicolor]; residues defining the three-dimensional contour of the hydrophobic pocket can be substituted without triggering significant structural changes elsewhere in the active site. More radical nonpolar-polar amino acid substitutions are considered when terpenoid cyclase active sites are remolded by mutagenesis with the goal of exploring and expanding product chemodiversity. Substitution of hydrophobic residues with other hydrophobic residues remolds the template and expands product chemodiversity. The substitution of hydrophobic residues, specifically, Y69, F95, F96, and W203, with polar side chains also yields functional enzyme catalysts that expand product chemodiversity. The substitution of polar residues for F96 yields high-fidelity sesquisabinene synthases. Proposed reaction mechanisms of FPP cyclization leading to products identified by GC-MS analysis catalyzed by wild-type and mutant EIZS enzymes, overview [Streptomyces coelicolor]; W203H (site-directed mutagenesis, the mutant shows reduced activity with farnesyl diphosphate compared to the wild-type) [Streptomyces coelicolor]; W203Y (site-directed mutagenesis, the mutant shows reduced activity with farnesyl diphosphate compared to the wild-type) [Streptomyces coelicolor]; Y69A (site-directed mutagenesis, the mutant shows reduced activity with farnesyl diphosphate compared to the wild-type) [Streptomyces coelicolor]; Y69F (site-directed mutagenesis, the mutant shows reduced activity with farnesyl diphosphate compared to the wild-type) [Streptomyces coelicolor]
pH optimum: 7.5 (assay at) [Streptomyces coelicolor]
Temperature optimum: 30 °C (assay at) [Streptomyces coelicolor]
Crystal structure: purified wild-type enzyme and mutant F95N in complex with Mg2+, benzyl triethylammonium cation (BTAC), and diphosphate, sitting drop vapor diffusion method, mixing of 5 mm nl of 5 mg/ml protein in 300 mM NaCl, 20 mM Tris-HCl, pH 7.5, 10 mM MgCl2, 2 mM tris(2-carboxyethyl)phosphine (TCEP), 10% glycerol, 2 mM sodium pyrophosphate, and 2 mM BTAC with 600 nl of precipitant solution containing 0.17 M sodium acetate trihydrate, 85 mM sodium cacodylate trihydrate, pH 6.5, 25.5% PEG 8000, and 15% glycerol, addition of 100 nL of the 100fold dilution of wild-type enzyme crystallization seed stock, equilibration against a 0.1 ml reservoir of the precipitant solution at room temperature, 6 days, X-ray diffraction structure determination and analysis at 1.8 A and 2.51 A resolution, respectively [Streptomyces coelicolor]
Names used: EIZS [Streptomyces coelicolor]; epi-isozizaene synthase [Streptomyces coelicolor]

Pemberton, R.P.; Ho, K.C.; Tantillo, D.J. Modulation of inherent dynamical tendencies of the bisabolyl cation via preorganization in epi-isozizaene synthase (2015), Chem. Sci., 6, 2347-2353 .
Organisms: Streptomyces coelicolor
Natural substrates and products: (2E,6E)-farnesyl diphosphate -> (+)-epi-isozizaene + diphosphate
Names used: EIZS